Complex: RecOR complex
Organism: Escherichia coli K-12
Complex Portal accession: CPX-5126

Required for recA (P0A7G6) loading onto single-stranded DNA binding protein (ssb, P0AGE0)-coated ssDNA. When ssb is prebound to single-stranded DNA, it creates a significant kinetic barrier to recA nucleation and thus inhibits the ATP-driven homologous pairing and strand exchange of DNA molecules necessary for DNA recombinational repair. RecOR may stimulate recA nucleation by creating a suitable DNA binding site on ssb-coated ssDNA and/or activate the intrinsic capacity of recA to displace ssb and nucleate on single-stranded DNA.

Gene Ontology: DNA recombination (GO:0006310)

Components:
recO (DNA repair protein RecO, UniProt P0A7H3)
recR (Recombination protein RecR, UniProt P0A7H6)

Evidence: biological system reconstruction evidence based on inference from background scientific knowledge used in manual assertion (ECO:0005547)
References: PMID 30657965